Curated chemical-gene interactions, Comparative Toxicogenomics Database
Organism: Mus musculus

Effects on cell and tissue processes:
- [bisphenol F affects heterocycle metabolic process] which results in increased abundance of the compound, in Liver (PMID 38685157)

Compound: 3-aminopiperidine-2-one (MeSH C016997)
